Biosynthesis of secondary metabolites (KEGG pathway; reactions matched in BKMS-react) (part 1 of 17)

- pantoate-beta-alanine ligase (AMP-forming) (EC 6.3.2.1) [Saccharomyces cerevisiae S288C PAN6; Escherichia coli K-12 panC; Arabidopsis thaliana At5g48840; Bacillus subtilis subsp. subtilis str. 168 panC]: ATP + (R)-pantoate + beta-alanine = AMP + diphosphate + (R)-pantothenate
   note: natural substrates
   ids: KEGG R02473; MetaCyc PANTOATE-BETA-ALANINE-LIG-RXN; SABIO-RK 2406; BRENDA BR101
- enterobactin synthase (EC 6.3.2.14) [Escherichia coli K-12 entB, entE, entF]: 6 ATP + 3 2,3-dihydroxybenzoate + 3 L-serine = enterobactin + 6 AMP + 6 diphosphate
   note: multi-step reaction; natural substrates, multi-step reaction
   ids: KEGG R07644; MetaCyc ENTMULTI-RXN; BRENDA BR106
- chlorophyllase (EC 3.1.1.14) [Arabidopsis thaliana CLH1, CLH2]: chlorophyll + H2O = phytol + chlorophyllide
   note: natural substrates
   ids: KEGG R05618; MetaCyc CHLOROPHYLLASE-RXN,RXN-7738; SABIO-RK 12703,5216; BRENDA BR10645,BS363953
- gluconolactonase (EC 3.1.1.17) [Homo sapiens RGN; Mus musculus Rgn]; dihydrocoumarin hydrolase (EC 3.1.1.35): D-glucono-1,5-lactone + H2O = D-gluconate
   note: natural substrates
   ids: KEGG R01519; MetaCyc GLUCONOLACT-RXN; BRENDA BR10647
- 6-phosphogluconolactonase (EC 3.1.1.31) [Homo sapiens PGLS, H6PD; Mus musculus Pgls, H6pd; Saccharomyces cerevisiae S288C SOL3, SOL4; Escherichia coli K-12 pgl; Arabidopsis thaliana PGL1, PGL2, PGL3, PGL4, PGL5; Bacillus subtilis subsp. subtilis str. 168 pgl]: 6-phospho-D-glucono-1,5-lactone + H2O = 6-phospho-D-gluconate
   note: natural substrates
   ids: KEGG R02035; MetaCyc 6PGLUCONOLACT-RXN; SABIO-RK 109; BRENDA BR10654
- sinapine esterase (EC 3.1.1.49): sinapoylcholine + H2O = sinapate + choline
   note: natural substrates
   ids: KEGG R02381; MetaCyc SINAPINE-ESTERASE-RXN; BRENDA BR10667
- guanidinodeoxy-scyllo-inositol-4-phosphatase (EC 3.1.3.40): 1-guanidino-1-deoxy-scyllo-inositol 4-phosphate + H2O = 1-guanidino-1-deoxy-scyllo-inositol + phosphate
   note: natural substrates
   ids: KEGG R03496; MetaCyc 3.1.3.40-RXN; BRENDA BR10690
- glyceraldehyde-3-phosphate dehydrogenase (phosphorylating) (EC 1.2.1.12) [Homo sapiens GAPDHS, GAPDH; Mus musculus Gapdhs, Gapdh; Saccharomyces cerevisiae S288C TDH1, TDH2, TDH3; Escherichia coli K-12 gapA; Arabidopsis thaliana GAPC1, GAPC2, GAPCP1, GAPCP2; Bacillus subtilis subsp. subtilis str. 168 gapA]; glyceraldehyde-3-phosphate dehydrogenase (NADP+) (phosphorylating) (EC 1.2.1.13) [Arabidopsis thaliana GAPA1, GAPA2, GAPB]; glyceraldehyde-3-phosphate dehydrogenase (NAD(P)+) (phosphorylating) (EC 1.2.1.59) [Bacillus subtilis subsp. subtilis str. 168 gapB]; glyceraldehyde-3-phosphate dehydrogenase (NADP+) (EC 1.2.1.9) [Arabidopsis thaliana ALDH11A3]: D-glyceraldehyde 3-phosphate + phosphate + NADP+ = 3-phospho-D-glyceroyl phosphate + NADPH + H+
   note: NAD+ (ec 1.2.1.59, see R01061); natural substrates
   ids: KEGG R01063; MetaCyc 1.2.1.13-RXN,GAPDHSYNEC-RXN; SABIO-RK 1335,7845; BRENDA BR1125,BS424566
- glyceraldehyde-3-phosphate dehydrogenase (phosphorylating) (EC 1.2.1.12) [Homo sapiens GAPDHS, GAPDH; Mus musculus Gapdhs, Gapdh; Saccharomyces cerevisiae S288C TDH1, TDH2, TDH3; Escherichia coli K-12 gapA; Arabidopsis thaliana GAPC1, GAPC2, GAPCP1, GAPCP2; Bacillus subtilis subsp. subtilis str. 168 gapA]; glyceraldehyde-3-phosphate dehydrogenase (NADP+) (phosphorylating) (EC 1.2.1.13) [Arabidopsis thaliana GAPA1, GAPA2, GAPB]; glyceraldehyde-3-phosphate dehydrogenase (NAD(P)+) (phosphorylating) (EC 1.2.1.59) [Bacillus subtilis subsp. subtilis str. 168 gapB]; glyceraldehyde-3-phosphate dehydrogenase (NADP+) (EC 1.2.1.9) [Arabidopsis thaliana ALDH11A3]: D-glyceraldehyde 3-phosphate + phosphate + NAD+ = 3-phospho-D-glyceroyl phosphate + NADH + H+
   note: NADP+ (ec 1.2.1.59, see R01063); natural substrates
   ids: KEGG R01061; MetaCyc GAPDHSYNEC-RXN_WOP,GAPOXNPHOSPHN-RXN; SABIO-RK 5,7844; BRENDA BR1125_WOP,BS424785
- 1,4-dihydroxy-2-naphthoyl-CoA synthase (EC 4.1.3.36) [Escherichia coli K-12 menB; Arabidopsis thaliana MENB; Bacillus subtilis subsp. subtilis str. 168 menB]: 4-(2-carboxyphenyl)-4-oxobutanoyl-CoA = 1,4-dihydroxy-2-naphthoyl-CoA + H2O
   note: 1,4-dihydroxy-2-naphthoyl-CoA synthase; natural substrates
   ids: KEGG R07263; MetaCyc NAPHTHOATE-SYN-RXN; BRENDA BR11624,BS416184
- 2'-hydroxydaidzein reductase (EC 1.3.1.51): 2'-hydroxy-2,3-dihydrodaidzein + NADP+ = 2'-hydroxydaidzein + NADPH + H+
   note: natural substrates
   ids: KEGG R03962; MetaCyc RXN-4502; BRENDA BR1199
- phosphoribosylaminoimidazolesuccinocarboxamide synthase (EC 6.3.2.6) [Homo sapiens PAICS; Mus musculus Paics; Saccharomyces cerevisiae S288C ADE1; Escherichia coli K-12 purC; Arabidopsis thaliana PUR7; Bacillus subtilis subsp. subtilis str. 168 purC]: ATP + 5-amino-1-(5-phospho-D-ribosyl)imidazole-4-carboxylate + L-aspartate = ADP + phosphate + (S)-2-[5-amino-1-(5-phospho-D-ribosyl)imidazole-4-carboxamido]succinate
   note: natural substrates
   ids: KEGG R04591; MetaCyc SAICARSYN-RXN; BRENDA BR122
- phosphoribosylformylglycinamidine cyclo-ligase (EC 6.3.3.1) [Homo sapiens GART; Mus musculus Gart; Saccharomyces cerevisiae S288C ADE57; Escherichia coli K-12 purM; Arabidopsis thaliana PUR5; Bacillus subtilis subsp. subtilis str. 168 purM]: ATP + 2-(formamido)-N1-(5-phospho-D-ribosyl)acetamidine = ADP + phosphate + 5-amino-1-(5-phospho-D-ribosyl)imidazole
   note: natural substrates
   ids: KEGG R04208; MetaCyc AIRS-RXN; BRENDA BR126
- adenylosuccinate lyase (EC 4.3.2.2) [Homo sapiens ADSL; Mus musculus Adsl; Saccharomyces cerevisiae S288C ADE13; Escherichia coli K-12 purB; Bacillus subtilis subsp. subtilis str. 168 purB]: (S)-2-[5-amino-1-(5-phospho-D-ribosyl)imidazole-4-carboxamido]succinate = fumarate + 5-amino-1-(5-phospho-D-ribosyl)imidazole-4-carboxamide
   note: natural substrates
   ids: KEGG R04559; MetaCyc AICARSYN-RXN; SABIO-RK 121; BRENDA BR12741
- sucrose-phosphate phosphatase (EC 3.1.3.24) [Arabidopsis thaliana SPP1, SPP2, SPP3A, SPP3B]: sucrose 6F-phosphate + H2O = sucrose + phosphate
   note: natural substrates
   ids: KEGG R00805,R06211; MetaCyc SUCROSE-PHOSPHATASE-RXN; SABIO-RK 1150; BRENDA BR12744
- 1,2-dehydroreticulinium reductase (NADPH) (EC 1.5.1.27): (R)-reticuline + NADP+ = 1,2-dehydroreticulinium + NADPH + H+
   note: natural substrates
   ids: KEGG R04695; MetaCyc 1.5.1.27-RXN; BRENDA BR1298
- allene-oxide cyclase (EC 5.3.99.6) [Arabidopsis thaliana AOC1, AOC2, AOC3, AOC4]: (9Z)-(13S)-12,13-epoxyoctadeca-9,11,15-trienoate = (15Z)-12-oxophyto-10,15-dienoate
   note: natural substrates
   ids: KEGG R03402; MetaCyc ALLENE-OXIDE-CYCLASE-RXN; BRENDA BR13,BS1153
- tetrahydroberberine oxidase (EC 1.3.3.8); dihydrobenzophenanthridine oxidase (EC 1.5.3.12): dihydrosanguinarine + O2 = sanguinarine + H2O2
   note: Also catalyzes: dihydrochelirubine + O(2) = chelirubine + H(2)O(2).  Also catalyzes: dihydromacarpine + O(2) = macarpine + H(2)O(2).  Found in higher plants.  Produces oxidized forms of the benzophenanthridine alkaloids.; natural substrates
   ids: KEGG R04703; MetaCyc 1.5.3.12-RXN; BRENDA BR1308
- phosphoribosylamine-glycine ligase (EC 6.3.4.13) [Homo sapiens GART; Mus musculus Gart; Saccharomyces cerevisiae S288C ADE57; Escherichia coli K-12 purD; Arabidopsis thaliana PUR2; Bacillus subtilis subsp. subtilis str. 168 purD]: ATP + 5-phospho-D-ribosylamine + glycine = ADP + phosphate + N1-(5-phospho-D-ribosyl)glycinamide
   note: natural substrates
   ids: KEGG R04144; MetaCyc GLYRIBONUCSYN-RXN; BRENDA BR134
- argininosuccinate synthase (EC 6.3.4.5) [Homo sapiens ASS1; Mus musculus Ass1; Saccharomyces cerevisiae S288C ARG1; Escherichia coli K-12 argG; Arabidopsis thaliana At4g24830; Bacillus subtilis subsp. subtilis str. 168 argG]: ATP + L-citrulline + L-aspartate = AMP + diphosphate + 2-(Nomega-L-arginino)succinate
   note: natural substrates
   ids: KEGG R01954; MetaCyc ARGSUCCINSYN-RXN; SABIO-RK 572; BRENDA BR142,BS408483
- 3'-hydroxy-N-methyl-(S)-coclaurine 4'-O-methyltransferase (EC 2.1.1.116); (RS)-norcoclaurine 6-O-methyltransferase (EC 2.1.1.128): S-adenosyl-L-methionine + 3'-hydroxy-N-methyl-(S)-coclaurine = S-adenosyl-L-homocysteine + (S)-reticuline
   note: natural substrates
   ids: KEGG R03832; MetaCyc 2.1.1.116-RXN; BRENDA BR1437
- (S)-scoulerine 9-O-methyltransferase (EC 2.1.1.117): S-adenosyl-L-methionine + (S)-scoulerine = S-adenosyl-L-homocysteine + (S)-tetrahydrocolumbamine
   note: natural substrates
   ids: KEGG R03835; MetaCyc 2.1.1.117-RXN; SABIO-RK 3591; BRENDA BR1438
- 10-hydroxydihydrosanguinarine 10-O-methyltransferase (EC 2.1.1.119): S-adenosyl-L-methionine + 10-hydroxydihydrosanguinarine = S-adenosyl-L-homocysteine + dihydrochelirubine
   note: natural substrates
   ids: KEGG R04707; MetaCyc 2.1.1.119-RXN; BRENDA BR1440
- 12-hydroxydihydrochelirubine 12-O-methyltransferase (EC 2.1.1.120): S-adenosyl-L-methionine + 12-hydroxydihydrochelirubine = S-adenosyl-L-homocysteine + dihydromacarpine
   note: natural substrates
   ids: KEGG R04705; MetaCyc 2.1.1.120-RXN; BRENDA BR1442
- phosphoribosylformylglycinamidine synthase (EC 6.3.5.3) [Homo sapiens PFAS; Mus musculus Pfas; Saccharomyces cerevisiae S288C ADE6; Escherichia coli K-12 purL; Arabidopsis thaliana At1g74260; Bacillus subtilis subsp. subtilis str. 168 purL, purQ, purS]: ATP + N2-formyl-N1-(5-phospho-D-ribosyl)glycinamide + L-glutamine + H2O = ADP + phosphate + 2-(formamido)-N1-(5-phospho-D-ribosyl)acetamidine + L-glutamate
   note: natural substrates
   ids: KEGG R04463; MetaCyc FGAMSYN-RXN; BRENDA BR150
- asparagine synthase (glutamine-hydrolysing) (EC 6.3.5.4) [Homo sapiens ASNS; Mus musculus Asns; Saccharomyces cerevisiae S288C ASN1, ASN2; Escherichia coli K-12 asnB; Arabidopsis thaliana ASN1, ASN2, ASN3; Bacillus subtilis subsp. subtilis str. 168 asnB, asnH, asnO]: ATP + L-aspartate + L-glutamine + H2O = AMP + diphosphate + L-asparagine + L-glutamate
   note: two-step reaction (see R00256+R00483); natural substrates
   ids: KEGG R00578; MetaCyc ASNSYNB-RXN; BRENDA BR151
- acetyl-CoA carboxylase (EC 6.4.1.2) [Homo sapiens ACACA, ACACB; Mus musculus Acaca, Acacb; Saccharomyces cerevisiae S288C ACC1, HFA1; Arabidopsis thaliana ACC1, ACC2]; propionyl-CoA carboxylase (EC 6.4.1.3) [Homo sapiens PCCA, PCCB; Mus musculus Pcca, Pccb; Bacillus subtilis subsp. subtilis str. 168 yqjD]: ATP + propanoyl-CoA + HCO3- + H+ = ADP + phosphate + (S)-methylmalonyl-CoA
   note: possibly two-step reaction (similar to R00742 or R04385+R04386); natural substrates
   ids: KEGG R01859; MetaCyc PROPIONYL-COA-CARBOXY-RXN; SABIO-RK 1929; BRENDA BR155
- geranoyl-CoA carboxylase (EC 6.4.1.5): ATP + geranoyl-CoA + HCO3- + H+ = ADP + phosphate + 3-(4-methylpent-3-en-1-yl)pent-2-enedioyl-CoA
   note: natural substrates
   ids: KEGG R03494; MetaCyc GERANOYL-COA-CARBOXYLASE-RXN; BRENDA BR157
- no enzyme assigned; tropinesterase (EC 3.1.1.10): atropine + H2O = tropine + tropate
   note: enzyme not yet characterized; natural substrates
   ids: KEGG R03563,R03564; MetaCyc TROPINESTERASE-RXN; BRENDA BR15898,BS415950
- alkaline phosphatase (EC 3.1.3.1) [Homo sapiens ALPP, ALPI, ALPG, ALPL; Mus musculus Iap, Alpg, Alpl; Saccharomyces cerevisiae S288C PHO8; Escherichia coli K-12 phoA; Bacillus subtilis subsp. subtilis str. 168 phoB, phoA, phoD]; validoxylamine A 7'-phosphate phosphatase (EC 3.1.3.101); trehalose-phosphatase (EC 3.1.3.12) [Saccharomyces cerevisiae S288C TPS2; Escherichia coli K-12 otsB; Arabidopsis thaliana TPPA, TPPB, TPPC, TPPD, TPPE, TPPF, TPPG, TPPH, TPPI, TPPJ]: alpha,alpha-trehalose 6-phosphate + H2O = alpha,alpha-trehalose + phosphate
   note: natural substrates
   ids: KEGG R02778,R06228; MetaCyc TREHALOSEPHOSPHA-RXN; SABIO-RK 2655; BRENDA BR15936
- streptomycin-6-phosphatase (EC 3.1.3.39): streptomycin 6-phosphate + H2O = streptomycin + phosphate
   note: natural substrates
   ids: KEGG R02228; MetaCyc STREPTOMYCIN-6-PHOSPHATASE-RXN; BRENDA BR15941
- phosphatidate phosphatase (EC 3.1.3.4) [Homo sapiens LPIN1, LPIN2, LPIN3, PLPP1, PLPP2, PLPP3, PLPP4, PLPP5; Mus musculus Lpin1, Lpin2, Lpin3, Plpp1, Plpp2, Plpp3, Plpp4, Plpp5; Saccharomyces cerevisiae S288C APP1, DPP1, LPP1, PAH1; Escherichia coli K-12 pgpB; Arabidopsis thaliana PAH1, PAH2]; phospholipase C (EC 3.1.4.3) [Homo sapiens SMPD1, PHOSPHO1, SGMS1, SGMS2; Mus musculus Smpd1, Phospho1, Sgms1, Sgms2; Arabidopsis thaliana NPC4, NPC5]: a 1,2-diacylglycerol 3-phosphate + H2O = a 1,2-diacyl-sn-glycerol + phosphate
   note: following after R09644 (ec 3.1.3.81); natural substrates, generic
   ids: KEGG R02239; MetaCyc PHOSPHATIDATE-PHOSPHATASE-RXN; BRENDA BR15942,BS446013
-  (EC 3.1.3); alkaline phosphatase (EC 3.1.3.1) [Homo sapiens ALPP, ALPI, ALPG, ALPL; Mus musculus Iap, Alpg, Alpl; Saccharomyces cerevisiae S288C PHO8; Escherichia coli K-12 phoA; Bacillus subtilis subsp. subtilis str. 168 phoB, phoA, phoD]; glucose-1-phosphatase (EC 3.1.3.10) [Escherichia coli K-12 agp, yihX]; 5-amino-6-(5-phospho-D-ribitylamino)uracil phosphatase (EC 3.1.3.104) [Escherichia coli K-12 ybjI, yigB; Arabidopsis thaliana FHY1, GPP1, PYRP2; Bacillus subtilis subsp. subtilis str. 168 ycsE, yitU, ywtE]; acid phosphatase (EC 3.1.3.2) [Homo sapiens ACP7, ACP5, ACP1, ACP2, ACP3; Mus musculus Acp7, Acp5, Acp1, Acp2, Acp3; Saccharomyces cerevisiae S288C PHO3, PHO5, PHO11, PHO12, DIA3, LTP1; Escherichia coli K-12 aphA; Arabidopsis thaliana PAP10, PAP11, PAP12, PAP13, PAP15, PAP17, PAP18, PAP19, PAP20, PAP21, PAP22, PAP23]; phosphoglycerate phosphatase (EC 3.1.3.20); sugar-phosphatase (EC 3.1.3.23) [Escherichia coli K-12 hxpA, hxpB, ybiV, yidA, yigL; Bacillus subtilis subsp. subtilis str. 168 araL]; inositol-phosphate phosphatase (EC 3.1.3.25) [Homo sapiens IMPA1, IMPA2; Mus musculus Impa1, Impa2; Saccharomyces cerevisiae S288C INM1, INM2; Escherichia coli K-12 suhB; Arabidopsis thaliana HISN7, IMPL1, VTC4; Bacillus subtilis subsp. subtilis str. 168 suhB]; 4-phytase (EC 3.1.3.26); N-acylneuraminate-9-phosphatase (EC 3.1.3.29) [Homo sapiens NANP; Mus musculus Nanp]; 3-phosphoglycerate phosphatase (EC 3.1.3.38); phosphatidate phosphatase (EC 3.1.3.4) [Homo sapiens LPIN1, LPIN2, LPIN3, PLPP1, PLPP2, PLPP3, PLPP4, PLPP5; Mus musculus Lpin1, Lpin2, Lpin3, Plpp1, Plpp2, Plpp3, Plpp4, Plpp5; Saccharomyces cerevisiae S288C APP1, DPP1, LPP1, PAH1; Escherichia coli K-12 pgpB; Arabidopsis thaliana PAH1, PAH2]; sugar-terminal-phosphatase (EC 3.1.3.58); 2-deoxyglucose-6-phosphatase (EC 3.1.3.68) [Saccharomyces cerevisiae S288C DOG1, DOG2; Escherichia coli K-12 hxpB; Arabidopsis thaliana SGPP]; 3-phytase (EC 3.1.3.8) [Bacillus subtilis subsp. subtilis str. 168 phy]; glucose-6-phosphatase (EC 3.1.3.9) [Homo sapiens G6PC1, G6PC2, G6PC3; Mus musculus G6pc1, G6pc2, G6pc3]; prenyl-diphosphatase (EC 3.1.7.1); inorganic diphosphatase (EC 3.6.1.1) [Homo sapiens PPA2, PPA1, LHPP; Mus musculus Ppa2, Ppa1, Lhpp; Saccharomyces cerevisiae S288C PPA2, IPP1; Escherichia coli K-12 ppa; Arabidopsis thaliana PPA1, PPA2, PPA3, PPA4, PPA5, PPA6, PS2, At1g17710, TTM1, TTM2; Bacillus subtilis subsp. subtilis str. 168 ppaC, ppaX]: D-glucose 6-phosphate + H2O = D-glucose + phosphate
   note: natural substrates
   ids: KEGG R00303; MetaCyc RXN0-7362,RXN66-526; SABIO-RK 7713,796; BRENDA BR15946
- sphingomyelin phosphodiesterase (EC 3.1.4.12) [Homo sapiens SMPD1, ENPP7, SMPD3, SMPD4, SMPD2; Mus musculus Smpd1, Enpp7, Smpd3, Smpd4, Smpd5, Smpd2]; phospholipase C (EC 3.1.4.3) [Homo sapiens SMPD1, PHOSPHO1, SGMS1, SGMS2; Mus musculus Smpd1, Phospho1, Sgms1, Sgms2; Arabidopsis thaliana NPC4, NPC5]: a phosphatidylcholine + H2O = 1,2-diacyl-sn-glycerol + phosphocholine
   note: natural substrates
   ids: KEGG R01312; MetaCyc PHOSPHOLIPASE-C-RXN; SABIO-RK 1526; BRENDA BR15957
- phospholipase D (EC 3.1.4.4) [Homo sapiens ENPP2, PLD1, PLD2; Mus musculus Enpp2, Pld1, Pld2; Saccharomyces cerevisiae S288C SPO14; Arabidopsis thaliana PLDALPHA1, PLDALPHA2, PLDALPHA3, PLDALPHA4, PLDBETA1, PLDBETA2, PLDDELTA, PLDGAMMA1, PLDGAMMA2, PLDGAMMA3, PLDZETA1, PLPZETA2]; sphingomyelin phosphodiesterase D (EC 3.1.4.41): a phosphatidylcholine + H2O = choline + a phosphatidate
   note: natural substrates
   ids: KEGG R01310; MetaCyc PHOSCHOL-RXN; SABIO-RK 1525; BRENDA BR15961
- 3alpha(S)-strictosidine beta-glucosidase (EC 3.2.1.105); raucaffricine beta-glucosidase (EC 3.2.1.125): strictosidine + H2O = D-glucose + strictosidine aglycone
   note: natural substrates
   ids: KEGG R03820; MetaCyc STRICTOSIDINE-BETA-GLUCOSIDASE-RXN; BRENDA BR15979
- oligo-1,6-glucosidase (EC 3.2.1.10) [Homo sapiens SI; Mus musculus Sis; Saccharomyces cerevisiae S288C IMA2, IMA5, IMA3, IMA1, IMA4; Bacillus subtilis subsp. subtilis str. 168 malL, ycdG, yugT]; alpha-glucosidase (EC 3.2.1.20) [Homo sapiens GANC, GAA, MGAM; Mus musculus Ganc, Gaa; Saccharomyces cerevisiae S288C MAL12, MAL32; Escherichia coli K-12 malZ]; alpha,alpha-trehalase (EC 3.2.1.28) [Homo sapiens TREH; Mus musculus Treh; Saccharomyces cerevisiae S288C ATH1, NTH1, NTH2; Escherichia coli K-12 treA, treF; Arabidopsis thaliana TRE1]; glucan 1,4-alpha-glucosidase (EC 3.2.1.3) [Homo sapiens MGAM2; Saccharomyces cerevisiae S288C SGA1]: alpha,alpha-trehalose + H2O = beta-D-glucose + alpha-D-glucose
   note: natural substrates
   ids: KEGG R00010,R06103; MetaCyc TREHALA-RXN; SABIO-RK 11797,6476; BRENDA BR15991,BS259712,BS370855,BS370856
- threonine synthase (EC 4.2.3.1) [Saccharomyces cerevisiae S288C THR4; Escherichia coli K-12 thrC; Arabidopsis thaliana TS1, TS2; Bacillus subtilis subsp. subtilis str. 168 thrC]: O-phospho-L-homoserine + H2O = L-threonine + phosphate
   note: possibly two-step reaction (phospho-lyase, hydro-lyase); natural substrates
   ids: KEGG R01466; MetaCyc THRESYN-RXN; SABIO-RK 1642; BRENDA BR16083
- 3-dehydroquinate dehydratase (EC 4.2.1.10) [Saccharomyces cerevisiae S288C ARO1; Escherichia coli K-12 aroD; Arabidopsis thaliana EMB3004; Bacillus subtilis subsp. subtilis str. 168 aroD, yqhS]; 3-dehydroquinate synthase (EC 4.2.3.4) [Saccharomyces cerevisiae S288C ARO1; Escherichia coli K-12 aroB; Arabidopsis thaliana DHQS; Bacillus subtilis subsp. subtilis str. 168 aroB]: 3-deoxy-D-arabino-hept-2-ulosonate 7-phosphate = 3-dehydroquinate + phosphate
   note: multi-step reaction; natural substrates, multi-step reaction
   ids: KEGG R03083; MetaCyc 3-DEHYDROQUINATE-SYNTHASE-RXN; SABIO-RK 2923; BRENDA BR16093
- chorismate synthase (EC 4.2.3.5) [Saccharomyces cerevisiae S288C ARO2; Escherichia coli K-12 aroC; Arabidopsis thaliana EMB1144; Bacillus subtilis subsp. subtilis str. 168 aroC]: 5-O-(1-carboxyvinyl)-3-phosphoshikimate = chorismate + phosphate
   note: natural substrates
   ids: KEGG R01714; MetaCyc CHORISMATE-SYNTHASE-RXN; SABIO-RK 1826; BRENDA BR16094
- Salutaridinol 7-O-acetyltransferase (EC 2.3.1.150): acetyl-CoA + salutaridinol = CoA + 7-O-acetylsalutaridinol
   note: natural substrates
   ids: KEGG R04723; MetaCyc 2.3.1.150-RXN; BRENDA BR1626
- amino-acid racemase (EC 5.1.1.10) [Escherichia coli K-12 ygeA; Bacillus subtilis subsp. subtilis str. 168 racX]; ornithine racemase (EC 5.1.1.12); lysine racemase (EC 5.1.1.5); arginine racemase (EC 5.1.1.9): L-ornithine = D-ornithine
   note: natural substrates
   ids: KEGG R00672; MetaCyc ORNITHINE-RACEMASE-RXN; BRENDA BR165
- nocardicin A epimerase (EC 5.1.1.14): isonocardicin A = nocardicin A
   note: natural substrates
   ids: KEGG R03073; MetaCyc NOCARDICIN-A-EPIMERASE-RXN; BRENDA BR167
- phosphoglycerate mutase (2,3-diphosphoglycerate-dependent) (EC 5.4.2.11) [Homo sapiens PGAM1, PGAM2, PGAM4, BPGM; Mus musculus Pgam1, Pgam2, Bpgm; Saccharomyces cerevisiae S288C GPM1, GPM2, GPM3; Escherichia coli K-12 gpmA; Arabidopsis thaliana gpmA1, gpmA2]; phosphoglycerate mutase (2,3-diphosphoglycerate-independent) (EC 5.4.2.12) [Escherichia coli K-12 gpmI; Arabidopsis thaliana PGM1, PGM2; Bacillus subtilis subsp. subtilis str. 168 gpmI]: 2-phospho-D-glycerate = 3-phospho-D-glycerate
   note: natural substrates
   ids: KEGG R01518; MetaCyc 3PGAREARR-RXN,RXN-15513; SABIO-RK 7641; BRENDA BR17
- amino-acid racemase (EC 5.1.1.10) [Escherichia coli K-12 ygeA; Bacillus subtilis subsp. subtilis str. 168 racX]; diaminopimelate epimerase (EC 5.1.1.7) [Escherichia coli K-12 dapF; Arabidopsis thaliana DAPF; Bacillus subtilis subsp. subtilis str. 168 dapF]: LL-2,6-diaminoheptanedioate = meso-diaminoheptanedioate
   note: natural substrates
   ids: KEGG R02735; MetaCyc DIAMINOPIMEPIM-RXN; SABIO-RK 2622; BRENDA BR175
- phosphoglucosamine mutase (EC 5.4.2.10) [Escherichia coli K-12 glmM; Bacillus subtilis subsp. subtilis str. 168 glmM]; phosphoglucomutase (alpha-D-glucose-1,6-bisphosphate-dependent) (EC 5.4.2.2) [Homo sapiens PGM1, PGM2; Mus musculus Pgm1, Pgm2; Saccharomyces cerevisiae S288C PGM1, PGM2; Escherichia coli K-12 pgm; Arabidopsis thaliana At1g23190, At1g70730, PGMP; Bacillus subtilis subsp. subtilis str. 168 pgcA]; phosphoacetylglucosamine mutase (EC 5.4.2.3) [Homo sapiens PGM3; Mus musculus Pgm3; Saccharomyces cerevisiae S288C PCM1; Arabidopsis thaliana DRT101]; phosphoglucomutase (glucose-cofactor) (EC 5.4.2.5); phosphomannomutase (EC 5.4.2.8) [Homo sapiens PMM1, PMM2; Mus musculus Pmm1, Pmm2; Saccharomyces cerevisiae S288C SEC53; Escherichia coli K-12 manB; Arabidopsis thaliana PMM]: alpha-D-glucose 1-phosphate = D-glucose 6-phosphate
   note: natural substrates
   ids: KEGG R08639; MetaCyc PHOSPHOGLUCMUT-RXN,RXN-16999; SABIO-RK 12817,7674; BRENDA BR18,BS1162
- acetoin racemase (EC 5.1.2.4): (S)-Acetoin = (R)-acetoin
   note: natural substrates
   ids: KEGG R02949; MetaCyc ACETOIN-RACEMASE-RXN; BRENDA BR181
- ribulose-phosphate 3-epimerase (EC 5.1.3.1) [Homo sapiens RPEL1, RPE; Mus musculus Rpe; Saccharomyces cerevisiae S288C RPE1; Escherichia coli K-12 rpe; Arabidopsis thaliana RPE; Bacillus subtilis subsp. subtilis str. 168 rpe]; D-erythrulose 4-phosphate isomerase (EC 5.3.1.34): D-ribulose 5-phosphate = D-xylulose 5-phosphate
   note: natural substrates
   ids: KEGG R01529; MetaCyc RIBULP3EPIM-RXN; SABIO-RK 62; BRENDA BR184
- dTDP-4-dehydrorhamnose 3,5-epimerase (EC 5.1.3.13) [Escherichia coli K-12 rfbC; Arabidopsis thaliana NRS/ER]: dTDP-4-dehydro-6-deoxy-alpha-D-glucose = dTDP-4-dehydro-beta-L-rhamnose
   note: natural substrates
   ids: KEGG R06514; MetaCyc DTDPDEHYDRHAMEPIM-RXN; SABIO-RK 2651; BRENDA BR188,BS368619
- glucose-6-phosphate 1-epimerase (EC 5.1.3.15) [Saccharomyces cerevisiae S288C YMR099C; Escherichia coli K-12 yeaD]; Aldose 1-epimerase (EC 5.1.3.3) [Homo sapiens GALM; Mus musculus Galm; Saccharomyces cerevisiae S288C GAL10; Escherichia coli K-12 galM; Bacillus subtilis subsp. subtilis str. 168 galM]; glucose-6-phosphate isomerase (EC 5.3.1.9) [Homo sapiens GPI; Mus musculus Gpi; Saccharomyces cerevisiae S288C PGI1; Escherichia coli K-12 pgi; Arabidopsis thaliana PGI1, PGIC; Bacillus subtilis subsp. subtilis str. 168 pgi]: alpha-D-glucose 6-phosphate = beta-D-glucose 6-phosphate
   note: natural substrates
   ids: KEGG R02739; MetaCyc GLUCOSE-6-PHOSPHATE-1-EPIMERASE-RXN; SABIO-RK 13; BRENDA BR190
- beta-lactamase (EC 3.5.2.6) [Homo sapiens DCLRE1A, DCLRE1B, DPEP1, MBLAC2; Mus musculus Dclre1a, Dclre1b, Dpep1, Mblac2; Escherichia coli K-12 ampC, dacA; Bacillus subtilis subsp. subtilis str. 168 penP, ybxI]; cephalosporin-C deacetylase (EC 3.1.1.41) [Bacillus subtilis subsp. subtilis str. 168 cah]: cephalosporin C + H2O = deacetylcephalosporin C + acetate
   note: Ref.1 : Appl. Environ. Microbiol. June 1995, Vol61, No6, p2224-2229; natural substrates
   ids: KEGG R03062; MetaCyc CEPHALOSPORIN-C-DEACETYLASE-RXN; SABIO-RK 2905; BRENDA BR19191
- fructose-bisphosphatase (EC 3.1.3.11) [Homo sapiens FBP1, FBP2; Mus musculus Fbp1, Fbp2; Saccharomyces cerevisiae S288C FBP1; Escherichia coli K-12 fbp, yggF, glpX; Arabidopsis thaliana CFBP1, CYFBP; Bacillus subtilis subsp. subtilis str. 168 fbp, glpX]; N-acylneuraminate-9-phosphatase (EC 3.1.3.29) [Homo sapiens NANP; Mus musculus Nanp]; sedoheptulose-bisphosphatase (EC 3.1.3.37) [Saccharomyces cerevisiae S288C SHB17; Arabidopsis thaliana At3g55800]; 3'(2'),5'-bisphosphate nucleotidase (EC 3.1.3.7) [Homo sapiens BPNT1, BPNT2; Mus musculus Bpnt1, Bpnt2; Saccharomyces cerevisiae S288C MET22; Escherichia coli K-12 cysQ; Arabidopsis thaliana SAL1, SAL2, SAL3, SAL4, AHL, At4g05090; Bacillus subtilis subsp. subtilis str. 168 nrnA]: D-fructose 1,6-bisphosphate + H2O = D-fructose 6-phosphate + phosphate
   note: natural substrates
   ids: KEGG R00762,R04780; MetaCyc F16BDEPHOS-RXN; SABIO-RK 10378,1117; BRENDA BR19198
- histidinol-phosphatase (EC 3.1.3.15) [Saccharomyces cerevisiae S288C HIS2; Escherichia coli K-12 hisB; Arabidopsis thaliana HISN7; Bacillus subtilis subsp. subtilis str. 168 hisK]; acid phosphatase (EC 3.1.3.2) [Homo sapiens ACP7, ACP5, ACP1, ACP2, ACP3; Mus musculus Acp7, Acp5, Acp1, Acp2, Acp3; Saccharomyces cerevisiae S288C PHO3, PHO5, PHO11, PHO12, DIA3, LTP1; Escherichia coli K-12 aphA; Arabidopsis thaliana PAP10, PAP11, PAP12, PAP13, PAP15, PAP17, PAP18, PAP19, PAP20, PAP21, PAP22, PAP23]: L-histidinol phosphate + H2O = L-histidinol + phosphate
   note: natural substrates
   ids: KEGG R03013; MetaCyc HISTIDPHOS-RXN; SABIO-RK 2863; BRENDA BR19199
- penicillin amidase (EC 3.5.1.11) [Bacillus subtilis subsp. subtilis str. 168 yxeI]: penicillin + H2O = a carboxylate + 6-aminopenicillanate
   note: general reaction (see R04103); natural substrates
   ids: KEGG R02170; MetaCyc PENICILLIN-AMIDASE-RXN; BRENDA BR19233
- N-acyl-aliphatic-L-amino acid amidohydrolase (EC 3.5.1.14) [Homo sapiens ACY1, PM20D1; Mus musculus Acy1, Pm20d1]; acetylornithine deacetylase (EC 3.5.1.16) [Escherichia coli K-12 argE; Arabidopsis thaliana At4g17830]; acyl-lysine deacylase (EC 3.5.1.17); acetylcitrulline deacetylase (EC 3.5.1.B4); glutamate N-acetyltransferase (EC 2.3.1.35) [Saccharomyces cerevisiae S288C ARG7; Arabidopsis thaliana At2g37500; Bacillus subtilis subsp. subtilis str. 168 argJ]: N2-acetyl-L-ornithine + H2O = acetate + L-ornithine
   note: natural substrates
   ids: KEGG R00669; MetaCyc ACETYLORNDEACET-RXN; SABIO-RK 1049; BRENDA BR19236
- pantothenase (EC 3.5.1.22): (R)-pantothenate + H2O = (R)-pantoate + beta-alanine
   note: natural substrates
   ids: KEGG R02474; MetaCyc PANTOTHENASE-RXN; BRENDA BR19240,BS116222
- N-acetyldiaminopimelate deacetylase (EC 3.5.1.47) [Bacillus subtilis subsp. subtilis str. 168 ykuR]: N-acetyl-LL-2,6-diaminoheptanedioate + H2O = acetate + LL-2,6-diaminoheptanedioate
   note: natural substrates
   ids: KEGG R02733; MetaCyc N-ACETYLDIAMINOPIMELATE-DEACETYLASE-RXN; BRENDA BR19248,BS116335
- arginase (EC 3.5.3.1) [Homo sapiens ARG1, ARG2, AGMAT; Mus musculus Arg1, Arg2, Agmat; Saccharomyces cerevisiae S288C CAR1; Arabidopsis thaliana ARGAH1, ARGAH2; Bacillus subtilis subsp. subtilis str. 168 rocF]; guanidinobutyrase (EC 3.5.3.7) [Homo sapiens AGMAT; Mus musculus Agmat]: L-arginine + H2O = L-ornithine + urea
   note: natural substrates
   ids: KEGG R00551; MetaCyc ARGINASE-RXN; SABIO-RK 574; BRENDA BR19260
- IMP cyclohydrolase (EC 3.5.4.10) [Homo sapiens ATIC; Mus musculus Atic; Saccharomyces cerevisiae S288C ADE16, ADE17; Escherichia coli K-12 purH; Bacillus subtilis subsp. subtilis str. 168 purH]: IMP + H2O = 5-formamido-1-(5-phospho-D-ribosyl)imidazole-4-carboxamide
   note: natural substrates
   ids: KEGG R01127; MetaCyc IMPCYCLOHYDROLASE-RXN; SABIO-RK 123; BRENDA BR19263
- GDP-mannose 3,5-epimerase (EC 5.1.3.18) [Arabidopsis thaliana At5g28840]: GDP-alpha-D-mannose = GDP-beta-L-galactose
   note: natural substrates
   ids: KEGG R00889; MetaCyc RXN-7772; SABIO-RK 9255; BRENDA BR193,BS934
- maltose epimerase (EC 5.1.3.21); Aldose 1-epimerase (EC 5.1.3.3) [Homo sapiens GALM; Mus musculus Galm; Saccharomyces cerevisiae S288C GAL10; Escherichia coli K-12 galM; Bacillus subtilis subsp. subtilis str. 168 galM]; no enzyme assigned: alpha-D-glucose = beta-D-glucose
   note: natural substrates
   ids: KEGG R01602; MetaCyc ALDOSE-1-EPIMERASE-RXN,RXN-14352,RXN0-7077,TRANS-RXN0-574,TRANS-RXN66-1155; SABIO-RK 1750; BRENDA BR197
- triose-phosphate isomerase (EC 5.3.1.1) [Homo sapiens TPI1; Mus musculus Tpi1; Saccharomyces cerevisiae S288C TPI1; Escherichia coli K-12 tpiA; Arabidopsis thaliana TIM, CTIMC; Bacillus subtilis subsp. subtilis str. 168 tpiA]: D-Glyceraldehyde 3-phosphate = glycerone phosphate
   note: natural substrates
   ids: KEGG R01015; MetaCyc TRIOSEPISOMERIZATION-RXN; SABIO-RK 4; BRENDA BR219
- L-lysine N6-monooxygenase (NADPH) (EC 1.14.13.59): L-lysine + NADPH + H+ + O2 = N6-hydroxy-L-lysine + NADP+ + H2O
   note: natural substrates
   ids: KEGG R00448; MetaCyc 1.14.13.59-RXN; BRENDA BR22599
- glycerol 2-dehydrogenase (NADP+) (EC 1.1.1.156) [Saccharomyces cerevisiae S288C GCY1]; indole-3-acetaldehyde reductase (NADPH) (EC 1.1.1.191); alcohol dehydrogenase (NADP+) (EC 1.1.1.2) [Homo sapiens AKR1A1, AKR7A3; Mus musculus Akr1a1; Saccharomyces cerevisiae S288C ADH6, ADH7, YPR1; Escherichia coli K-12 ahr, dkgA, dkgB, gpr, yahK, yeaE, yqhD]; aldose reductase (EC 1.1.1.21) [Homo sapiens AKR1B1; Mus musculus Akr1b7, Akr1b8, Akr1b1; Saccharomyces cerevisiae S288C GRE3]; sn-glycerol-1-phosphate dehydrogenase (EC 1.1.1.261) [Bacillus subtilis subsp. subtilis str. 168 egsA]; glucose-6-phosphate dehydrogenase (NADP+) (EC 1.1.1.49) [Homo sapiens G6PD; Mus musculus G6pdx, G6pd2; Saccharomyces cerevisiae S288C ZWF1; Escherichia coli K-12 zwf; Arabidopsis thaliana G6PD1, G6PD2, G6PD3, G6PD5, G6PD6; Bacillus subtilis subsp. subtilis str. 168 zwf]; glycerol-3-phosphate dehydrogenase (NAD+) (EC 1.1.1.8) [Homo sapiens GPD1L, GPD1; Mus musculus Gpd1l, Gpd1; Saccharomyces cerevisiae S288C GPD1, GPD2; Arabidopsis thaliana DHAPRD, GLY1, At3g07690, GPDHC1]; glycerol-3-phosphate dehydrogenase [NAD(P)+] (EC 1.1.1.94) [Escherichia coli K-12 gpsA; Bacillus subtilis subsp. subtilis str. 168 gpsA]; trans-1,2-dihydrobenzene-1,2-diol dehydrogenase (EC 1.3.1.20) [Homo sapiens AKR1C1, AKR1C2, DHDH; Mus musculus Dhdh]: sn-glycerol 1-phosphate + NADP+ = glycerone phosphate + NADPH + H+
   note: NAD+ (see R00842); see NADH (R05679); natural substrates
   ids: KEGG R00844,R05680; MetaCyc 1.1.1.261-RXN,GLYC3PDEHYDROGBIOSYN-RXN; SABIO-RK 1184,5276; BRENDA BR22612,BR29350
- alcohol dehydrogenase (EC 1.1.1.1) [Homo sapiens ADH1A, ADH1B, ADH1C, ADH6, ADH7, ADH5; Mus musculus Adh1, Adh7, Adh5; Saccharomyces cerevisiae S288C ADH1, ADH2, ADH3, ADH4, ADH5, SFA1; Escherichia coli K-12 yiaY, adhE, adhP, eutG, frmA; Arabidopsis thaliana ADH1, At1g22430, At1g22440, At1g32780, At1g64710, At4g22110, At5g24760, At5g42250, ADH2]; sn-glycerol-1-phosphate dehydrogenase (EC 1.1.1.261) [Bacillus subtilis subsp. subtilis str. 168 egsA]; glycerol-3-phosphate dehydrogenase (NAD+) (EC 1.1.1.8) [Homo sapiens GPD1L, GPD1; Mus musculus Gpd1l, Gpd1; Saccharomyces cerevisiae S288C GPD1, GPD2; Arabidopsis thaliana DHAPRD, GLY1, At3g07690, GPDHC1]; glycerol-3-phosphate dehydrogenase [NAD(P)+] (EC 1.1.1.94) [Escherichia coli K-12 gpsA; Bacillus subtilis subsp. subtilis str. 168 gpsA]; glycerol-3-phosphate dehydrogenase (EC 1.1.5.3) [Homo sapiens GPD2; Mus musculus Gpd2; Saccharomyces cerevisiae S288C GUT2; Escherichia coli K-12 glpA, glpB, glpD; Arabidopsis thaliana SDP6; Bacillus subtilis subsp. subtilis str. 168 glpD]: sn-glycerol 1-phosphate + NAD+ = glycerone phosphate + NADH + H+
   note: NADP+ (ec 1.1.1.94, see R00844); see R05680 (NADPH); natural substrates
   ids: KEGG R00842,R05679; MetaCyc 1.1.1.261-RXN_WOP,1.1.1.8-RXN,GLYC3PDEHYDROGBIOSYN-RXN_WOP; SABIO-RK 1183,5275; BRENDA BR22612_WOP,BR29339,BS373321
- tryptophanyl aminopeptidase (EC 3.4.11.17); beta-aspartyl-peptidase (EC 3.4.19.5) [Homo sapiens ASRGL1; Mus musculus Asrgl1; Escherichia coli K-12 iaaA; Arabidopsis thaliana At5g61540, At5g08100, At3g16150]; asparaginase (EC 3.5.1.1) [Homo sapiens ASRGL1, ASPG; Mus musculus Asrgl1, Aspg; Saccharomyces cerevisiae S288C ASP3-1, ASP3-2, ASP3-3, ASP3-4, ASP1; Escherichia coli K-12 ansA, ansB; Bacillus subtilis subsp. subtilis str. 168 ansA, ansZ]; aryl-acylamidase (EC 3.5.1.13); glutaminase (EC 3.5.1.2) [Homo sapiens ASNS, QRSL1, GLS, GLS2, CAD; Mus musculus Asns, Qrsl1, Gls, Gls2, Cad; Saccharomyces cerevisiae S288C HER2, HIS7, URA2, SNO1, SNO2, SNO3; Escherichia coli K-12 glsA1, glsA2, hisH; Arabidopsis thaliana GATA, HISN4, PDX2; Bacillus subtilis subsp. subtilis str. 168 gatA, glsA1, glsA2, hisH, pdxT, purQ]; N4-(beta-N-acetylglucosaminyl)-L-asparaginase (EC 3.5.1.26) [Homo sapiens AGA; Mus musculus Aga]; omega-amidase (EC 3.5.1.3) [Homo sapiens NIT2; Mus musculus Nit2; Saccharomyces cerevisiae S288C NIT3; Escherichia coli K-12 yafV; Arabidopsis thaliana NLP3]; glutamin-(asparagin-)ase (EC 3.5.1.38); cyanoalanine nitrilase (EC 3.5.5.4) [Arabidopsis thaliana NIT4]: L-asparagine + H2O = L-aspartate + NH3
   note: natural substrates
   ids: KEGG R00485; MetaCyc ASPARAGHYD-RXN; SABIO-RK 917; BRENDA BR22679
- protein-arginine deiminase (EC 3.5.3.15) [Homo sapiens PADI1, PADI2, PADI3, PADI4; Mus musculus Padi1, Padi2, Padi3, Padi4]; arginine deiminase (EC 3.5.3.6): L-arginine + H2O = L-citrulline + NH3
   note: natural substrates
   ids: KEGG R00552; MetaCyc ARGININE-DEIMINASE-RXN; SABIO-RK 97; BRENDA BR22730,BS369889
- adenosine-phosphate deaminase (EC 3.5.4.17); adenosine deaminase (EC 3.5.4.4) [Homo sapiens ADA2, ADA, LACC1; Mus musculus Ada, Lacc1; Escherichia coli K-12 add, pgeF]; AMP deaminase (EC 3.5.4.6) [Homo sapiens AMPD1, AMPD2, AMPD3; Mus musculus Ampd1, Ampd2, Ampd3; Saccharomyces cerevisiae S288C AMD1; Arabidopsis thaliana AMPD]; ADP deaminase (EC 3.5.4.7): AMP + H2O = IMP + NH3
   note: natural substrates
   ids: KEGG R00181; MetaCyc AMP-DEAMINASE-RXN; SABIO-RK 135; BRENDA BR22743
- CDP-diacylglycerol diphosphatase (EC 3.6.1.26) [Escherichia coli K-12 cdh]; CDP-diacylglycerol-serine O-phosphatidyltransferase (EC 2.7.8.8) [Saccharomyces cerevisiae S288C CHO1; Escherichia coli K-12 pssA; Bacillus subtilis subsp. subtilis str. 168 pssA]: CDP-diacylglycerol + H2O = CMP + phosphatidate
   note: natural substrates, generic
   ids: KEGG R01797; MetaCyc CDPDIGLYPYPHOSPHA-RXN; BRENDA BR22767